BABAM1: innate immunity interactions
Curated in InnateDB. Organism: Homo sapiens.

BABAM1 interacts with BRE (physical association). anti tag coimmunoprecipitation, embryonic kidney cell line, PMID 17353931; two hybrid, PMID 16189514; affinity chromatography technology, PMID 19615732; affinity chromatography technology, PMID 17353931; affinity chromatography technology, PMID 21282113; affinity chromatography technology, PMID 19261746; affinity chromatography technology, PMID 19261748; affinity chromatography technology, PMID 19261749; affinity chromatography technology, PMID 20656689